EC 2.7.13.3: histidine kinase (BRENDA) (part 11 of 16)

Protein in Brucella sp.: studied in [Rinaldi 2016]
Reaction and mechanism in Brucella sp.: ATP + protein L-histidine = ADP + protein N-phospho-L-histidine catalytic mechanism for Brucella LOV-HK, molecular modeling and simulations, overview [Rinaldi 2016]
Natural substrates and products in Brucella sp.: ATP + protein L-histidine -> ADP + protein N-phospho-L-histidine [Rinaldi 2016]
Substrates and products in Brucella sp.: ATP + protein L-histidine -> ADP + protein N-phospho-L-histidine [Rinaldi 2016]; autophosphorylation occurs when the ATP molecule bound to the the catalytic and ATP-binding subdomain phosphorylates the histidine residue in the dimerization/histidine phosphoacceptor subdomain. Histidine kinase dimerization implies that the directionality of the autophosphorylation reaction can proceed either in a cis (intramolecular) or in a trans (intermolecular) manner. Autophosphorylation occurs in cis in the dimer. Intramolecular interactions in the enzyme, overview. Arg321 from the alpha2 helix of the dimerization/histidine phosphoacceptor subdomain contacts Glu384, Tyr383 and the gamma phosphate from non-hydrolyzable ATP analogue AMP-PCP, closing the binding pocket; products: (not stated) [Rinaldi 2016]
Cofactors in Brucella sp.: ATP [Rinaldi 2016]
Metals and ions in Brucella sp.: Mg2+ required [Rinaldi 2016]
Function in Brucella sp.: evolution the Brucella histidine kinase domain belongs to the HWE histidine kinase family. The HWE HK domains are present in LOV-HKs and bacteriophytochromes among other proteins [Rinaldi 2016]; the HK domain is a monomer in solution and presents autokinase activity [Rinaldi 2016]; physiological function in response to light, as part of a two-component system, the Brucella blue light-activated histidine kinase (LOV-HK) increases its autophosphorylation, modulating the virulence of this microorganism [Rinaldi 2016]
Variants in Brucella sp.: A287C/L333C site-directed mutagenesis, the mutant cross-linked dimer shows altered autophosphorylation activity compared to the wild-type enzyme [Rinaldi 2016]; I286C site-directed mutagenesis of the long HK domain version, the mutation is located in the alpha1 helix N-terminal to the histidine phosphoacceptor, the mutant cross-linked dimer shows altered autophosphorylation activity compared to the wild-type enzyme [Rinaldi 2016]; I286C/N388A site-directed mutagenesis of the short HK domain version, the N388A mutation impairs the phosphorylation capacity, the mutant is unable to bind ATP [Rinaldi 2016]; generation of two different versions of the HK domain: one long (L, the HK domain plus a 23-kDa tag, 49 kDa) and other short (S, 26 kDa). The short version has the N388A mutation which impairs the phosphorylation capacity. Both versions have the I286C mutation [Rinaldi 2016]; V282C site-directed mutagenesis, the mutation is located in the alpha1 helix N-terminal to the histidine phosphoacceptor, the mutant cross-linked dimer shows altered autophosphorylation activity compared to the wild-type enzyme [Rinaldi 2016]
Subunits in Brucella sp.: dimer the Brucella HK domain presents two different dimeric assemblies in the asymmetric unit: one similar to canonical parallel homodimers (C) and the other, an antiparallel non-canonical (NC) dimer, each with distinct relative subdomain orientations and dimerization interfaces. The C dimer is the functionally relevant species and can be stabilized and is active in solution. The HK domain is a monomer in solution and presents autokinase activity [Rinaldi 2016]; More Brucella LOV-HK comprises an N-terminal blue-light sensor (LOV) domain, followed by a central PAS domain and a C-terminal HK domain. Crystal structure analysis, overview [Rinaldi 2016]
Temperature optimum in Brucella sp.: 37 assay at [Rinaldi 2016]
Stability in Brucella sp.: DTT stabilizes [Rinaldi 2016]
Crystal structure in Brucella sp.: Brucella LOV-HK histidine kinase domain free or in complex with non-hydrolyzable ATP analogue AMP-PCP, mixing of 1 mg/ml protein in 50 mM MES, pH 6.5, and 250 mM sodium chloride, with precipitation solution, X-ray diffraction structure determination and analysis at 2.51 A resolution, molecular modeling [Rinaldi 2016]
Cloning in Brucella sp.: recombinant expression of wild-type and mutant enzyme domains in Escherichia coli strain BL21(DE3) [Rinaldi 2016]
Purification in Brucella sp.: recombinant wild-type and mutant enzyme domains from Escherichia coli strain BL21(DE3) by ultracentrifugation, nickel affinity chromatography, dialysis, and gel filtration [Rinaldi 2016]
Names used in Brucella sp.: light-activated histidine kinase [Rinaldi 2016]; LOV-HK [Rinaldi 2016]
pH Optimum in Brucella sp.: 8 assay at [Rinaldi 2016]

Protein in Helicobacter pylori: studied in [Loh 2006, Scott 2010, Mueller 2009b]; flgS (O25026) (gene HP0244) [Wen 2008]
Natural substrates and products in Helicobacter pylori: the enzyme HP0244 is not only required to regulate flagellar gene expression via its cognate response regulator, HP0703, but also to generate a response to declining medium pH. Although not required for survival at pH 4.5, HP0244 is required for survival at pH 2.5, overview [Wen 2008]
Substrates and products in Helicobacter pylori: ATP + ArsR -> ? [Mueller 2009b]
Cofactors in Helicobacter pylori: ATP [Scott 2010, Mueller 2009b]
Function in Helicobacter pylori: malfunction (HP0244 deletion abolishes urease activation and assembly, impairs cytoplasmic and periplasmic pH homeostasis, and depolarizes the cells, with an about 7-log loss of survival at pH 2.5, even in 10 mM urea) [Scott 2010]; physiological function (HP0244 is required for inner membrane assembly of UreA, UreB, and UreE and for urease activity) [Scott 2010]
Localisation in Helicobacter pylori: cytoplasm [Wen 2008, Scott 2010]
Post-translational modification in Helicobacter pylori: phosphoprotein (low pH triggers the autophosphorylation of the histidine kinase ArsS) [Mueller 2009b]
Variants in Helicobacter pylori: growth of HP0244 mutant strain is similar to the growth of the wild-type strain, null mutations in either HP0165 or HP1364 histidine kinases are impaired in their ability to grow at pH 5.0, acid-responsive gene transcription is altered in the HP0165 and HP1364 null mutant strains compared to the parental wild-type strain, growth of complemented mutant strains is similar to that of the wild-type strain [Loh 2006]; an acid survival study using an HP0703 mutant and an electrophoretic mobility shift assay with in vitro-phosphorylated HP0703 showe, that HP0703 does not contribute to acid survival and does not bind to the promoter regions of several genes in the HP0244 pH-dependent regulon, suggesting that there is a pathway outside the HP0703 regulon which transduces the acid-responsive signal sensed by HP0244 [Wen 2008]; H44A (the mutation may increase the side chain pKa of acidic amino acids in the input domain, whose protonation contributes to the activation of ArsS) [Mueller 2009b]; H94A (H94 in the input domain of ArsS is crucial for acid perception) [Mueller 2009b]
pH range in Helicobacter pylori: 5-7 [Loh 2006]
Cloning in Helicobacter pylori: into vector pGEM-T, then cloned genes disrupted in HP0244, HP1364, and HP0165 sequences. The resulting plasmids, which are unable to replicate in Helicobacter pylori, introduced into Helicobacter pylori J99 [Loh 2006]; profiling of a HP0244 deletion mutant grown at pH 7.4, contribution of HP0244 to sigma(54) activation via HP0703 to coordinate flagellar biosynthesis by a pH-independent regulon that includes 14 flagellar genes. Microarray analysis of cells grown at pH 4.5 without urea reveals an additional 22 genes, including 4 acid acclimation genes, e.g. ureA, ureB, ureI, and amiE, that are positively regulated by HP0244, overview [Wen 2008]
Application in Helicobacter pylori: intact HP0165 and HP1364 histidine kinases are required for acid resistance in Helicobacter pylori [Loh 2006]
Names used in Helicobacter pylori: histidine kinase [Loh 2006]; HP0165 [Loh 2006, Scott 2010]; HP1364 [Loh 2006]; FlgS [Wen 2008]; HP0244 [Wen 2008, Scott 2010]; sensor histidine kinase [Scott 2010]; ArsS [Mueller 2009b]

Protein in Klebsiella pneumoniae: W9BCV9 [MacFarlane 1985]; phoR (P45608) [Lee 1989]; citA (P52687) [Bott 1995, Kaspar 1999, Sevvana 2008]
Natural substrates and products in Klebsiella pneumoniae: enzyme is involved in regulation of the phosphate regulon [Lee 1989]; citrate, Na+, and oxygen exert their regulatory effects via the CitA/CitB system. In the presence of these signals, the citAB gene products induce their own synthesis. The positive autoregulation occurs via co-transcription of citAB with citS and oadGAB [Bott 1995]; the periplasmic domain of the histidine autokinase CitA functions as a highly specific citrate receptor [Bott 1995]
Substrates and products in Klebsiella pneumoniae: CitB + ATP -> ? (a fusion protein MalE-CitAC is composed of the maltose-binding protein and the CitA kinase domain shows constitutive autokinase activity and transfers the gamma-phosphate group of ATP to its cognate response regulator CitB) [Kaspar 1999]
Localisation in Klebsiella pneumoniae: membrane (CitA contains in the N-terminal half, two putative transmembrane helices which enclosed a presumably periplasmic domain of about 130 amino acids) [Bott 1995]; membrane (CitA represents a membrane-bound sensor kinase consisting of a periplasmic domain flanked by two transmembrane helices, a linker domain and the conserved kinase or transmitter domain) [Kaspar 1999]
Variants in Klebsiella pneumoniae: D56N (phosphorylation of CitB is inhibited by a D56N exchange. In the presence of ATP, CitB-D56N forms a stable complex with MalE-CitAC) [Kaspar 1999]; H350L (autokinase activity of CitA is abolished by an H350L exchange) [Kaspar 1999]
Subunits in Klebsiella pneumoniae: x * 38409, calculation from nucleotide sequence [MacFarlane 1985]; dimer (x-ray crystallography) [Sevvana 2008]
Molecular weight in Klebsiella pneumoniae: 38409 Da (x * 38409, calculation from nucleotide sequence) [MacFarlane 1985]
Crystal structure in Klebsiella pneumoniae: citrate-free or citrate-bound CitA, hanging drop vapor diffusion method, using either 0.1 M HEPES, pH 7.5, 1.6 M (NH4)2SO4, and 5 mM sodium citrate or using 20 mM HEPES, pH 7.5, 0.63 M NaH2PO4 and 0.63 M KH2PO4 [Sevvana 2008]
Cloning in Klebsiella pneumoniae: expressed in Escherichia coli BL21(DE3) cells [Sevvana 2008]
Names used in Klebsiella pneumoniae: nitrogen regulation protein ntrB [MacFarlane 1985]; phosphate regulon sensor protein phoR [Lee 1989]; sensor kinase citA [Bott 1995, Kaspar 1999]; CitA [Sevvana 2008]; CitAP (recombinant sensory domain of CitA) [Sevvana 2008]; sensor histidine kinase [Sevvana 2008]

Protein in Enterococcus faecalis: vanSB (Q47745) [Paulsen 2003, Evers 1996]; human clinical isolate [Del Papa 2008]; strains ATCC 29212 and ATCC 51299 [Mueller-Premru 2009]
Natural substrates and products in Enterococcus faecalis: the VanR B-VanS B two-component regulatory system activates a promoter located immediately downstream from the vanS B gene [Evers 1996]; the sensory histidine kinase acts in the two-component system with the response regulator as RR-HK17, EF1633-EF1632, in the regulation of ethanolamine utilization, which can be the sole carbon source for the organism, mechanism, overview [Del Papa 2008]
Cofactors in Enterococcus faecalis: ATP [Del Papa 2008]
Metals and ions in Enterococcus faecalis: Mg2+ [Del Papa 2008]
Activators (+) in Enterococcus faecalis: ethanolamine (induces a 15fold increase in the rate of autophosphorylation in vitro of the HK17 sensor histidine kinase) [Del Papa 2008]
Inhibitors (-) in Enterococcus faecalis: (4-[2-[4-(4-cyanobenzyl)-3-oxo-3,4-dihydro-2H-1,4-benzoxazin-2-yl]ethoxy]phenyl)methanaminium chloride [Mueller-Premru 2009]; 2-(4-[2-[4-(4-chlorobenzyl)-3-oxo-3,4-dihydro-2H-1,4-benzoxazin-2-yl]ethoxy]phenyl)ethanaminium chloride [Mueller-Premru 2009]; 2-(4-[2-[4-(4-cyanobenzyl)-3-oxo-3,4-dihydro-2H-1,4-benzoxazin-2-yl]ethoxy]phenyl)ethanaminium chloride [Mueller-Premru 2009]
Localisation in Enterococcus faecalis: cytoplasm [Del Papa 2008]
Post-translational modification in Enterococcus faecalis: phosphoprotein (the enzyme HK17 performs autophosphorylation stimulated by ethanolamine) [Del Papa 2008]
Variants in Enterococcus faecalis: ethanolamine utilization and growth on it is abolished in the response regulator RR17 mutant strain lacking a functional partner of histidine kinase in the RR-HK17 two-component system, phenotype, overview [Del Papa 2008]
Subunits in Enterococcus faecalis: the N-terminus of HK17 forms a GAF domain, structure of the RR-HK17 two-component system [Del Papa 2008]
pH optimum in Enterococcus faecalis: 7.5 (assay at) [Del Papa 2008]
Temperature optimum in Enterococcus faecalis: 22 °C (assay at room temperature) [Del Papa 2008]
Cloning in Enterococcus faecalis: cloning of the RR-HK17 TCS system from strain V583 [Del Papa 2008]
Names used in Enterococcus faecalis: sensor protein vanSB (vancomycin B-type resistance) [Paulsen 2003, Evers 1996]; HK17 [Del Papa 2008]; sensory histidine kinase [Del Papa 2008]

Protein in Brucella melitensis: BMEII0792 (Q8YBU4), BMEII0679 (Q8YC53), BMEII0052 (Q8YDX2), BMEI2035 (Q8YE43), BMEI2027 (Q8YE51), BMEI1816 (Q8YER2), BMEI1648 (Q8YF74), BMEI1624 (Q8YF98), BMEI1606 (Q8YFB6), BMEI1583 (Q8YFD9), BMEI1336 (Q8YG26), BMEI1328 (Q8YG34), BMEI1325 (Q8YG37), BMEI0947 (Q8YH57), BMEI0867 (Q8YHD4), BMEI0865 (Q8YHD6), BMEI0492 (Q8YIF2), BMEI0374 (Q8YIR9) [DelVecchio 2002]; studied in [Swartz 2007]
Substrates and products in Brucella melitensis: upon illumination in the presence of ATP, the enzyme undergoes autophosphorylation [Swartz 2007]
Cofactors in Brucella melitensis: flavin (flavin-containing histidine kinase functions as a photoreceptor, the flavin chromophore, upon illumination, forms a cysteinyl-flavin adduct, which is the signaling state that activates the histidine kinase) [Swartz 2007]
Activators (+) in Brucella melitensis: light-activated, 2fold increase in transcription of the LOV-HK gene at a pH similar to that within infected macrophages [Swartz 2007]
Variants in Brucella melitensis: C69A (LOV-HK mutant, binds flavin mononucleotide but cannot form the cysteinyl adduct, does not activate the kinase in response to illumination) [Swartz 2007]
Cloning in Brucella melitensis: LOV-HK expressed in Escherichia coli [Swartz 2007]
Purification in Brucella melitensis: full-length protein affinity-purified [Swartz 2007]
Application in Brucella melitensis: a LOV domain at the N-terminus, followed by a PAS domain in the intervening sequence, and a histidine kinase at the C-terminus [Swartz 2007]
Names used in Brucella melitensis: alkaline phosphatase synthesis sensor protein phoR [DelVecchio 2002]; nitrogen regulation protein ntrB [DelVecchio 2002]; nitrogen regulation protein ntrY [DelVecchio 2002]; osmolarity sensor protein envZ [DelVecchio 2002]; phosphate regulon sensor protein phoR [DelVecchio 2002]; sensor protein chvG [DelVecchio 2002]; sensor protein degS [DelVecchio 2002]; sensor protein phoQ [DelVecchio 2002]; sensory transduction histidine kinase [DelVecchio 2002]; sensory transduction protein kinase [DelVecchio 2002]; histidine kinase [Swartz 2007]

Protein in Streptococcus pneumoniae: ciaH (P0A4I6) [Guenzi 1994, Tettelin 2001]; ciaH (P0A4I6), comD (Q8DMW4), hk06 (Q8DN03), phoR pnpS (Q8DN65), hk11 (Q8DNC1), hk01 (Q8DNX7), walK (Q8DPL8), hk09 (Q8DQN7), vncS (Q8DQR9), hk03 (Q8DR46), hk08 (Q8DRK0), iH (Q9F2F5) (comD (Q8DMW4): strain ATCC BAA-255/R6; hk06 (Q8DN03): strain ATCC BAA-255/R6; phoR pnpS (Q8DN65): strain ATCC BAA-255/R6; hk11 (Q8DNC1): strain ATCC BAA-255/R6; hk01 (Q8DNX7): strain ATCC BAA-255/R6; walK (Q8DPL8): strain ATCC BAA-255/R6; hk09 (Q8DQN7): strain ATCC BAA-255/R6; vncS (Q8DQR9): strain ATCC BAA-255/R6; hk03 (Q8DR46): strain ATCC BAA-255/R6; hk08 (Q8DRK0): strain ATCC BAA-255/R6; iH (Q9F2F5): strain ATCC BAA-255/R6) [Hoskins 2001]; iH (Q9F2F5) (strain ATCC BAA-255/R6) [Reichmann 2000]; hk02 (Q9S1J9) [Li 2009a]
Natural substrates and products in Streptococcus pneumoniae: ATP + a protein -> ADP + a phosphoprotein (enzyme is involved in early steps of competence regulation) [Guenzi 1994]
Substrates and products in Streptococcus pneumoniae: ATP + VicR protein L-histidine -> ADP + VicR protein N-phospho-L-histidine [Li 2009a]
Cofactors in Streptococcus pneumoniae: ATP [Li 2009a]
Inhibitors (-) in Streptococcus pneumoniae: 2-(3,4-dimethoxyphenyl)-N-[(5-phenylfuran-2-yl)methyl]ethanaminium [Li 2009a]; 2-[[(4-amino-1,2,5-oxadiazol-3-yl)carbonyl]amino]-N-[4-(thiophen-2-ylmethoxy)benzyl]ethanaminium [Li 2009a]; 2-[[(4-amino-1,2,5-oxadiazol-3-yl)carbonyl]amino]-N-[[5-(3-chloro-4-methoxyphenyl)furan-2-yl]methyl]ethanaminium [Li 2009a]; N,N'-bis(1H-benzimidazol-2-yl)biphenyl-4,4'-diamine [Li 2009a]; N-[[5-(2-fluorophenyl)furan-2-yl]methyl]-3-[(1-methyl-1H-tetrazol-5-yl)sulfanyl]propan-1-aminium [Li 2009a]; N-[[5-(3-chloro-4-fluorophenyl)furan-2-yl]methyl]-3-[(1-methyl-1H-tetrazol-5-yl)sulfanyl]propan-1-aminium [Li 2009a]
Cloning in Streptococcus pneumoniae: expressed in Escherichia coli BL21(DE3) cells [Li 2009a]
Names used in Streptococcus pneumoniae: sensor protein ciaH [Guenzi 1994, Hoskins 2001, Tettelin 2001]; histidine kinase [Hoskins 2001, Reichmann 2000]; histidine protein kinase [Hoskins 2001]; VncS, histidine kinase [Hoskins 2001]; VicK [Li 2009a]

Protein in Botrytis cinerea: UWS111 strain [Viaud 2006]
Activators (+) in Botrytis cinerea: NaCl [Viaud 2006]; sorbitol [Viaud 2006]
Inhibitors (-) in Botrytis cinerea: Cd2+ [Viaud 2006]; Cu2+ [Viaud 2006]; fludioxonil [Viaud 2006]; H2O2 [Viaud 2006]; iprodione [Viaud 2006]; menadione [Viaud 2006]; paraquat [Viaud 2006]; quintozene [Viaud 2006]; Zn2+ [Viaud 2006]
Variants in Botrytis cinerea: bos1-null mutants, osmosensitivity and resistance to fungicides, very rarely form conidiophores and those few conidiophores fail to produce conidia, this defect can be partially restored with 1000 mM sorbitol. Mutants are not hypersensitive to various oxidative stresses but are more resistant to menadione, have significantly reduced ability to infect host plants. Appressorium morphogenesis is not altered, however, in planta growth is severely reduced [Viaud 2006]
Cloning in Botrytis cinerea: pBOS1delta linearized and used to transform protoplasts of the UWS111 wild-type strain [Viaud 2006]
Purification in Botrytis cinerea: on bialaphos selective medium [Viaud 2006]
Application in Botrytis cinerea: BOS1 is necessary for normal osmoregulation, is not the general oxidative stress signal transducer, is required for normal macroconidiation and full virulence [Viaud 2006]
Names used in Botrytis cinerea: BOS1 [Viaud 2006]; class III HK [Viaud 2006]; histidine kinase [Viaud 2006]

Protein in Bordetella pertussis: bvgS (P16575) [Arico 1989, Arico 1991, Beier 1995, Perraud 1998, Uhl 1994, Uhl 1996]; studied in [Buelow 2010]
Natural substrates and products in Bordetella pertussis: bvgS and bvgA control the expression of the virulence-associated genes in Bordetella species by a system similar to the two-component systems used by a variety of bacterial species to respond to environmental stimuli [Arico 1991]
Substrates and products in Bordetella pertussis: BvgA + ATP -> ? [Perraud 1998]; BvgA + ATP -> ? (the cytoplasmic portion of BvgS ('BvgS)) [Uhl 1994]; protein + ATP -> ? (the cytoplasmic portion of BvgS autophosphorylates with the gamma-phosphate from [gamma-32P]ATP) [Uhl 1994]; BvgA + ATP -> ? (the phosphorylated, purified C-terminal domain alone is sufficient for phosphotransfer to BvgA) [Uhl 1996]; protein + ATP -> ? (autophosphorylation) [Uhl 1996]; ATP + BctC -> ? [Buelow 2010]
Cofactors in Bordetella pertussis: ATP [Buelow 2010]
Localisation in Bordetella pertussis: membrane (transmembrane protein) [Uhl 1996]
Post-translational modification in Bordetella pertussis: phosphoprotein (autophosphorylation) [Uhl 1996]; phosphoprotein [Buelow 2010]
Variants in Bordetella pertussis: H1172Q (mutation abolishes BvgS activity in vivo and eliminates detectable phosphorylation of BvgA in vitro. Activity of BvgS H1172Q can be restored by providing the wild-type C-terminal domain in trans) [Uhl 1996]
Cloning in Bordetella pertussis: cytoplasmic portion of BvgS ('BvgS) is overexpressed [Uhl 1994]
Purification in Bordetella pertussis: cytoplasmic portion of BvgS ('BvgS) [Uhl 1994]
Names used in Bordetella pertussis: virulence sensor protein bvgS precursor [Arico 1989, Arico 1991, Beier 1995, Perraud 1998, Uhl 1994, Uhl 1996]; BctE [Buelow 2010]

Protein in Rhodospirillum centenum: gene ppr [Kamikubo 2008]; studied in [Kyndt 2010]
Natural substrates and products in Rhodospirillum centenum: role of the C-terminal domains in the photocycle of a light sensor histidine kinase Ppr having a photoactive yellow protein, PYP, domain as the photosensor domain, photocycles of the PYP domain of Ppr and of the full-length Ppr. The, overview [Kamikubo 2008]
Function in Rhodospirillum centenum: physiological function (histidine kinase Ppr functions as a UV-red light sensor) [Kyndt 2010]
Expression in Rhodospirillum centenum: down-regulated (Ppr is downregulated in the dark) [Kyndt 2010]; up-regulated (red and white light upregulate the Ppr autokinase activity) [Kyndt 2010]
Subunits in Rhodospirillum centenum: Ppr is composed of three domains, a PYP domain, a bacteriophytochrome Bph domain, and a histidine kinase domain, in the order from the N- to the C-terminal of Ppr [Kamikubo 2008]
pH range in Rhodospirillum centenum: 5.4-8.1 (the light/dark difference spectra of Ppr-PYP are pH sensitive, pH-dependent equilibrium change between Ppr-PYPL and Ppr-PYPM, overview) [Kamikubo 2008]
Cloning in Rhodospirillum centenum: expressed in Escherichia coli BL21(DE3) cells [Kamikubo 2008]; expression of His10-tagged full-length wild-type Ppr in Escherichia coli strain BL21(DE3), overexpression of the PYP domain of Ppr in Escherichia coli, co-expression of the full-length enzyme with tyrosine ammonia-lyase and p-coumaric acid ligase [Kamikubo 2008]
Purification in Rhodospirillum centenum: Ni-chelating Sepharose column chromatography and Sephacryl S300 gel filtration [Kamikubo 2008]; recombinant His10-tagged full-length wild-type Ppr from Escherichia coli strain BL21(DE3) by nickel affinity chromatography [Kamikubo 2008]
Renaturation in Rhodospirillum centenum: chemical reconstitution of the recombinantly expressed PYP domain of Ppr with 4-coumaric acid [Kamikubo 2008]
Names used in Rhodospirillum centenum: light sensor histidine kinase [Kamikubo 2008]; photoactive yellow protein phytochrome-related protein [Kamikubo 2008]; Ppr [Kamikubo 2008]; PYP phytochrome-related protein [Kamikubo 2008]; histidine kinase Ppr [Kyndt 2010]

Protein in Pseudomonas putida: PP_0887 (Q88PG3) (sensor protein, the two components are encoded by PP_0887 (roxS, sensor protein) and PP_0888 (roxR, response regulator) which are transcribed in a single unit.) [Fernandez-Pinar 2008]; PP_2157 (Q88KY2) [Quaranta 2009]
Natural substrates and products in Pseudomonas putida: significant number of genes are influenced directly or indirectly by the RoxSR two-component system. 173 genes are found showing reduced expression in EU58 (RoxSR mutant strain) in comparison to the wild type, whereas 84 genes are upregulated in the mutant [Fernandez-Pinar 2008]; The two-component system is implicated in redox signaling and cytochrome oxidase activity, in expression of the cell density-dependent gene ddcA and in bacterial colonization of plant surfaces. The RoxS/RoxR regulon includes genes involved in sugar and amino acid metabolism and the sulfur starvation response and elements of the respiratory chain (a cbb3 cytochrome oxidase, Fe-S clusters, and cytochrome c-related proteins) or genes participating in the maintenance of the redox balance. The RoxS/RoxR system controls a broad set of functions that have an influence on energy metabolism, such as formaldehyde and formate dehydrogenases. [Fernandez-Pinar 2008]
Metals and ions in Pseudomonas putida: Ag+ (specifically activated by silver) [Quaranta 2009]; Cu2+ (specifically activated by 0.01 mM copper) [Quaranta 2009]
Variants in Pseudomonas putida: H146R (the mutation does not affect the ability to sense copper) [Quaranta 2009]; H146R/H147R/H149R (the mutant shows minimal copper inducibility compared to wild type CinS) [Quaranta 2009]; H147R (the mutation has an almost 10fold reduced copper-dependent induction of cinAQ compared to the wild type) [Quaranta 2009]; H147R/H149R (the mutant shows minimal copper inducibility compared to wild type CinS) [Quaranta 2009]; H149R (the mutation does not affect the ability to sense copper) [Quaranta 2009]; H37R (the mutation has an almost 10fold reduced copper-dependent induction of cinAQ compared to the wild type) [Quaranta 2009]
Cloning in Pseudomonas putida: Expression of wild-type and RoxRS mutant strain EU58 (mutant of two-component system) in Escherichia coli [Fernandez-Pinar 2008]
Names used in Pseudomonas putida: sensor histidine kinase (two-component system formed by sensor histidine kinase and a response regulator) [Fernandez-Pinar 2008]; sensor protein roxS [Fernandez-Pinar 2008]; CinS [Quaranta 2009]; histidine sensor kinase [Quaranta 2009]

References:
[Paulsen 2003] Paulsen, I.T.; Banerjei, L.; Myers, G.S.; et al. Role of mobile DNA in the evolution of vancomycin-resistant Enterococcus faecalis (2003), Science, 299, 2071-2074.
[Evers 1996] Evers, S.; Courvalin, P. Regulation of VanB-type vancomycin resistance gene expression by the VanS(B)-VanR (B) two-component regulatory system in Enterococcus faecalis V583 (1996), J. Bacteriol., 178, 1302-1309.
[MacFarlane 1985] MacFarlane, S.A.; Merrick, M. The nucleotide sequence of the nitrogen regulation gene ntrB and the glnA-ntrBC intergenic region of Klebsiella pneumoniae (1985), Nucleic Acids Res., 13, 7591-7606.
[Arico 1989] Arico, B.; Miller, J.F.; Roy, C.; Stibitz, S.; Monack, D.; Falkow, S.; Gross, R.; Rappuoli, R. Sequences required for expression of Bordetella pertussis virulence factors share homology with prokaryotic signal transduction proteins (1989), Proc. Natl. Acad. Sci. USA, 86, 6671-6675.
[Arico 1991] Arico, B.; Scarlato, V.; Monack, D.M.; Falkow, S.; Rappuoli, R. Structural and genetic analysis of the bvg locus in Bordetella species (1991), Mol. Microbiol., 5, 2481-2491.
[Beier 1995] Beier, D.; Schwarz, B.; Fuchs, T.M.; Gross, R. In vivo characterization of the unorthodox BvgS two-component sensor protein of Bordetella pertussis (1995), J. Mol. Biol., 248, 596-610.
[Perraud 1998] Perraud, A.L.; Kimmel, B.; Weiss, V.; Gross, R. Specificity of the BvgAS and EvgAS phosphorelay is mediated by the C-terminal HPt domains of the sensor proteins (1998), Mol. Microbiol., 27, 875-887.
[Uhl 1994] Uhl, M.A.; Miller, J.F. Autophosphorylation and phosphotransfer in the Bordetella pertussis BvgAS signal transduction cascade (1994), Proc. Natl. Acad. Sci. USA, 91, 1163-1167.
[Uhl 1996] Uhl, M.A.; Miller, J.F. Integration of multiple domains in a two-component sensor protein: the Bordetella pertussis BvgAS phosphorelay (1996), EMBO J., 15, 1028-1036.
[Lee 1989] Lee, T.Y.; Makino, K.; Shinagawa, H.; Amemura, M.; Nakata, A. Phosphate regulon in members of the family Enterobacteriaceae: comparison of the phoB-phoR operons of Escherichia coli, Shigella dysenteriae, and Klebsiella pneumoniae (1989), J. Bacteriol., 171, 6593-6599.
[Bott 1995] Bott, M.; Meyer, M.; Dimroth, P. Regulation of anaerobic citrate metabolism in Klebsiella pneumoniae (1995), Mol. Microbiol., 18, 533-546.
[Kaspar 1999] Kaspar, S.; Perozzo, R.; Reinelt, S.; Meyer, M.; Pfister, K.; Scapozza, L.; Bott, M. The periplasmic domain of the histidine autokinase CitA functions as a highly specific citrate receptor (1999), Mol. Microbiol., 33, 858-872.
[Guenzi 1994] Guenzi, E.; Gasc, A.M.; Sicard, M.A.; Hakenbeck, R. A two-component signal-transducing system is involved in competence and penicillin susceptibility in laboratory mutants of Streptococcus pneumoniae (1994), Mol. Microbiol., 12, 505-515.
[Hoskins 2001] Hoskins, J.; Alborn, W.E., Jr.; Arnold, J.; Blaszczak, L.C.; et al. Genome of the bacterium Streptococcus pneumoniae strain R6 (2001), J. Bacteriol., 183, 5709-5717.
[Tettelin 2001] Tettelin, H.; Nelson, K.E.; Paulsen, I.T.; Eisen, J.A.; et al. Complete genome sequence of a virulent isolate of Streptococcus pneumoniae (2001), Science, 293, 498-506.
[DelVecchio 2002] DelVecchio, V.G.; Kapatral, V.; Redkar, R.J.; et al. The genome sequence of the facultative intracellular pathogen Brucella melitensis (2002), Proc. Natl. Acad. Sci. USA, 99, 443-448.
[Reichmann 2000] Reichmann, P.; Hakenbeck, R. Allelic variation in a peptide-inducible two-component system of Streptococcus pneumoniae (2000), FEMS Microbiol. Lett., 190, 231-236.
[Loh 2006] Loh, J.T.; Cover, T.L. Requirement of histidine kinases HP0165 and HP1364 for acid resistance in Helicobacter pylori (2006), Infect. Immun., 74, 3052-3059.
[Viaud 2006] Viaud, M.; Fillinger, S.; Liu, W.; Polepalli, J.S.; Le Pecheur, P.; Kunduru, A.R.; Leroux, P.; Legendre, L. A class III histidine kinase acts as a novel virulence factor in Botrytis cinerea (2006), Mol. Plant Microbe Interact., 19, 1042-1050.
[Swartz 2007] Swartz, T.E.; Tseng, T.; Frederickson, M.A.; Paris, G.; Comerci, D.J.; Rajashekara, G.; Kim, J.; Mudgett, M.B.; Splitter, G.A.; Ugalde, R.A.; Goldbaum, F.A.; Briggs, W.R.; Bogomolni, R.A. Blue-light-activated histidine kinases: Two-component sensors in Bacteria (2007), Science, 317, 1090-1093.
[Del Papa 2008] Del Papa, M.F.; Perego, M. Ethanolamine activates a sensor histidine kinase regulating its utilization in Enterococcus faecalis (2008), J. Bacteriol., 190, 7147-7156.
[Fernandez-Pinar 2008] Fernandez-Pinar, R.; Ramos, J.L.; Rodríguez-Herva, J.J.; Espinosa-Urgel, M. A two-component regulatory system integrates redox state and population density sensing in Pseudomonas putida (2008), J. Bacteriol., 190, 7666-7674.
[Wen 2008] Wen, Y.; Feng, J.; Scott, D.R.; Marcus, E.A.; Sachs, G. The pH responsive regulon of HP0244 (FlgS), the cytoplasmic histidine kinase of Helicobacter pylori (2008), J. Bacteriol., 191, 449-460.
[Kamikubo 2008] Kamikubo, H.; Koyama, T.; Hayashi, M.; Shirai, K.; Yamazaki, Y.; Imamoto, Y.; Kataoka, M. The photoreaction of the photoactive yellow protein domain in the light sensor histidine kinase Ppr is influenced by the C-terminal domains (2008), Photochem. Photobiol., 84, 895-902.
[Kyndt 2010] Kyndt, J.A.; Fitch, J.C.; Seibeck, S.; Borucki, B.; Heyn, M.P.; Meyer, T.E.; Cusanovich, M.A. Regulation of the Ppr histidine kinase by light-induced interactions between its photoactive yellow protein and bacteriophytochrome domains (2010), Biochemistry, 49, 1744-1754.
[Li 2009a] Li, N.; Wang, F.; Niu, S.; Cao, J.; Wu, K.; Li, Y.; Yin, N.; Zhang, X.; Zhu, W.; Yin, Y. Discovery of novel inhibitors of Streptococcus pneumoniae based on the virtual screening with the homology-modeled structure of histidine kinase (VicK) (2009), BMC Microbiol., 9, 129.
[Mueller-Premru 2009] Mueller-Premru, M.; Zidar, N.; Spik, V.C.; Krope, A.; Kikelj, D. Benzoxazine series of histidine kinase inhibitors as potential antimicrobial agents with activity against enterococci (2009), Chemotherapy, 55, 414-417.
[Quaranta 2009] Quaranta, D.; McEvoy, M.M.; Rensing, C. Site-directed mutagenesis identifies a molecular switch involved in copper sensing by the histidine kinase CinS in Pseudomonas putida KT2440 (2009), J. Bacteriol., 191, 5304-5311.
[Scott 2010] Scott, D.R.; Marcus, E.A.; Wen, Y.; Singh, S.; Feng, J.; Sachs, G. Cytoplasmic histidine kinase (HP0244)-regulated assembly of urease with UreI, a channel for urea and its metabolites, CO2, NH3, and NH4+, is necessary for acid survival of Helicobacter pylori (2010), J. Bacteriol., 192, 94-103.
[Sevvana 2008] Sevvana, M.; Vijayan, V.; Zweckstetter, M.; Reinelt, S.; Madden, D.R.; Herbst-Irmer, R.; Sheldrick, G.M.; Bott, M.; Griesinger, C.; Becker, S. A ligand-induced switch in the periplasmic domain of sensor histidine kinase CitA (2008), J. Mol. Biol., 377, 512-523.
[Buelow 2010] Buelow, D.R.; Raivio, T.L. Three (and more) component regulatory systems - auxiliary regulators of bacterial histidine kinases (2010), Mol. Microbiol., 75, 547-566.
[Mueller 2009b] Mueller, S.; Goetz, M.; Beier, D. Histidine residue 94 is involved in pH sensing by histidine kinase ArsS of Helicobacter pylori (2009), PLoS ONE, 4, e6930.
[Rinaldi 2016] Rinaldi, J.; Arrar, M.; Sycz, G.; Cerutti, M.L.; Berguer, P.M.; Paris, G.; Estrin, D.A.; Marti, M.A.; Klinke, S.; Goldbaum, F.A. Structural insights into the HWE histidine kinase family: the Brucella blue light-activated histidine kinase domain (2016), J. Mol. Biol., 428, 1165-1179.